EC 2.1.1.72: site-specific DNA-methyltransferase (adenine-specific) (BRENDA) (part 4 of 7)
Reaction: S-adenosyl-L-methionine + DNA adenine = S-adenosyl-L-homocysteine + DNA 6-methylaminopurine

Protein in Helicobacter pylori: diverse strains, overview [Simala-Grant 2004]; studied in [Humbert 2008, Kumar 2010, Banerjee 2011, Ma 2016]
Natural substrates and products in Helicobacter pylori: S-adenosyl-L-methionine + DNA adenine -> S-adenosyl-L-homocysteine + DNA 6-methylaminopurine (enzyme is not important in mismatch repair and for adherence of the bacterium to host cells, e.g. HEp-2 cells) [Simala-Grant 2004]; S-adenosyl-L-methionine + DNA adenine -> S-adenosyl-L-homocysteine + DNA 6-methyladenine (M.HpyAXII targets GTAC sites) [Humbert 2008]; S-adenosyl-L-methionine + DNA adenine -> S-adenosyl-L-homocysteine + DNA 6-methyladenine (the enzyme recognizes the sequences of 5'-GAGG-3', 5'-GGAG-3' or 5'-GAAG-3') [Ma 2016]
Substrates and products in Helicobacter pylori: S-adenosyl-L-methionine + DNA adenine -> S-adenosyl-L-homocysteine + DNA 6-methylaminopurine [Simala-Grant 2004]; the enzyme recognizes and methylates GAGG (100% activity, Km 0.00522 mM), GGAG (about 48% activity, Km 0.017 mM) and GAAG (about 30% activity, Km 0.013 mM), but does not methylate GTGG, GmAmAG or GAGA [Kumar 2010]; S-adenosyl-L-methionine + DNA adenine -> S-adenosyl-L-homocysteine + DNA 6-methyladenine (HP0050 methyltransferase methylates one adenine at a time in the sequence 5'-GAAG-3') [Kumar 2010]; S-adenosyl-L-methionine + DNA adenine -> S-adenosyl-L-homocysteine + DNA 6-methyladenine (duplex 2 DNA, 5'-GCAG-3' is the recognition site for the enzyme) [Banerjee 2011]
Metals and ions in Helicobacter pylori: Co2+ (3fold stimulation of activity at 1 mM) [Banerjee 2011]; Mg2+ (3.5fold stimulation of activity at 1 mM) [Banerjee 2011]; Mn2+ (5fold stimulation of activity at 1 mM) [Banerjee 2011]; Ca2+, Zn2+, and Ni2+ ions do not affect the methylation activity of the enzyme [Banerjee 2011]
Inhibitors (-) in Helicobacter pylori: S-adenosyl-L-methionine (methylation reaction is inhibited above 0.0015 mM of S-adenosyl-L-methionine) [Banerjee 2011]
KM in Helicobacter pylori: 0.0199 mM for DNA adenine (in 10 mM Tris/HCl, pH 8.0, 5 mM 2-mercaptoethanol, at 37°C) [Kumar 2010]; 0.00015 mM for DNA adenine (at pH 5.5 and 37°C) [Banerjee 2011]
Function in Helicobacter pylori: malfunction (deletion of the methyltransferase M.HpyAXII is lethal when associated with an active endonuclease, M.HpyAXII MTase activity is not required for establishing infection in mice) [Humbert 2008]; malfunction (inactivation of the enzyme results in poor growth) [Kumar 2010]
Variants in Helicobacter pylori: mutational inactivation of the enzyme does not influence the mismatch repair, the adherence of the bacterium to host cells, e.g. HEp-2 cells, or the fitness of the bacterial cell [Simala-Grant 2004]; F195S (the mutant is not able to bind to the S-adenosyl-L-methionine as effectively as the wild type enzyme and is catalytically inactive) [Kumar 2010]; Y32L (the mutant binds to S-adenosyl-L-methionine as efficiently as wild type enzyme but is catalytically inactive) [Kumar 2010]; C54G (the mutant has wild type activity) [Banerjee 2011]; Y107G (inactive) [Banerjee 2011]
Subunits in Helicobacter pylori: monomer (1 * 32000, His-tagged enzyme, SDS-PAGE) [Kumar 2010]; homodimer (2 * 70600, the enzyme occurs as both monomer and dimer in solution, His-tagged enzyme, MALDI-TOF mass spectrometry) [Banerjee 2011]; monomer (1 * 72000, the enzyme occurs as both monomer and dimer in solution, His-tagged enzyme, gel filtration) [Banerjee 2011]; dimer (gel filtration) [Ma 2016]
Molecular weight in Helicobacter pylori: 28000 Da (gel filtration) [Kumar 2010]; 32000 Da (1 * 32000, His-tagged enzyme, SDS-PAGE) [Kumar 2010]; 70600 Da (2 * 70600, the enzyme occurs as both monomer and dimer in solution, His-tagged enzyme, MALDI-TOF mass spectrometry) [Banerjee 2011]; 72000 Da (gel filtration, the enzyme occurs as both monomer and dimer in solution) [Banerjee 2011]; 144000 Da (gel filtration, the enzyme occurs as both monomer and dimer in solution) [Banerjee 2011]
pH optimum in Helicobacter pylori: 5.5 [Banerjee 2011]
pI in Helicobacter pylori: 5.8 (isoelectric focusing) [Banerjee 2011]
Crystal structure in Helicobacter pylori: apoenzyme, hanging drop vapor diffusion method, using 1.0 M Bis-Tris, pH 9.0, 1.4 M ammonium tartrate. Enzyme in complex with S-adenosyl-L-methionine, hanging drop vapor diffusion method, using 1.0 M Bis-Tris pH 6.0, 14% (w/v) PEG 2000, 0.2 M lithium sulfate [Ma 2016]
Cloning in Helicobacter pylori: gene jhp0085, DNA sequence determination [Simala-Grant 2004]; expressed in Escherichia coli ER2925(DE3) cells [Humbert 2008]; expressed in Escherichia coli BL21 (DE3) pLysS cells [Kumar 2010]; expressed in Escherichia coli BL21(DE3) pLysS cells [Banerjee 2011]; expressed in Escherichia coli [Ma 2016]
Purification in Helicobacter pylori: Ni-NTA column chromatography [Kumar 2010]; Ni2+-NTA column chromatography [Banerjee 2011]; Ni-NTA affinity column chromatography, Mono S column chromatography, and Superdex 200 gel filtration [Ma 2016]
Names used in Helicobacter pylori: DNA adenine 5'-GATC-3' methylase [Simala-Grant 2004]; HpyIIIM [Simala-Grant 2004]; gamma-adenine MTase [Humbert 2008]; HpyAXII (consists of a restriction endonuclease and a DNA methyltransferase) [Humbert 2008]; M.HpyAXII [Humbert 2008]; Dam [Kumar 2010]; HP0050 methyltransferase [Kumar 2010]; N6 adenine methyltransferase [Kumar 2010]; N6 adenine MTase [Kumar 2010]; HP0593 DNA-(N6-adenine)-methyltransferase [Banerjee 2011]; HP0593 MTase [Banerjee 2011]; DNA N6-adenine methyltransferase [Ma 2016]; M1.HpyAVI [Ma 2016]; N6-adenine MTase [Ma 2016]

Protein in Klebsiella pneumoniae: studied in [Bheemanaik 2003, Bheemanaik 2006, Marinus 2009]
Reaction and mechanism in Klebsiella pneumoniae: S-adenosyl-L-methionine + adenine in DNA = S-adenosyl-L-homocysteine + N6-methyladenine in DNA (ordered bi bi mechanism with S-adenosyl-L-homocysteine leaving at last, cooperative binding of 2 molecules of enzyme per DNA is required for activity) [Bheemanaik 2003]
Natural substrates and products in Klebsiella pneumoniae: S-adenosyl-L-methionine + DNA adenine -> S-adenosyl-L-homocysteine + DNA 6-methylaminopurine (enzyme is a member of a restriction-modification system, R-M system, plasmid DNA, and hemi- or unmethylated duplex DNA, preference for hemimethylated DNA) [Bheemanaik 2003]; S-adenosyl-L-methionine + DNA adenine -> S-adenosyl-L-homocysteine + DNA 6-methyladenine (the DNA target sequence is GATC, the natural substrate for the enzyme is hemimethylated DNA, where one strand is methylated and the other is not) [Marinus 2009]
Substrates and products in Klebsiella pneumoniae: S-adenosyl-L-methionine + adenine in DNA <=> S-adenosyl-L-homocysteine + N6-methyladenine in DNA [Bheemanaik 2003]; S-adenosyl-L-methionine + DNA adenine -> S-adenosyl-L-homocysteine + DNA 6-methylaminopurine (enzyme recognizes the sequence 5'-GGTACC-3', methylation at position N6, enzyme utilizes plasmid DNA, and hemi- or unmethylated duplex DNA, preference for hemimethylated DNA) [Bheemanaik 2003]; S-adenosyl-L-methionine + DNA adenine -> S-adenosyl-L-homocysteine + DNA 6-methyladenine [Bheemanaik 2006]
Inhibitors (-) in Klebsiella pneumoniae: methylated duplex DNA (partial inhibition at high concentrations, mixed inhibition against un- or hemimethylated DNA, noncompetitive against S-adenosyl-L-methionine) [Bheemanaik 2003]; S-adenosyl-L-homocysteine (competitive inhibition against S-adenosyl-L-methionine, noncompetitive against DNA) [Bheemanaik 2003]
Ki in Klebsiella pneumoniae: inhibition kinetics [Bheemanaik 2003]; 0.00062 mM for S-adenosyl-L-homocysteine (versus S-adenosyl-L-methionine, pH 8.0, 37°C) [Bheemanaik 2003]
KM in Klebsiella pneumoniae: kinetics, ordered bi bi kinetic mechanism, cooperative binding of 2 molecules of enzyme per DNA is required for activity [Bheemanaik 2003]; 0.00009 mM for DNA adenine [Bheemanaik 2006]; 0.00015 mM for DNA adenine [Bheemanaik 2006]; 0.00195 mM for DNA adenine [Bheemanaik 2006]
kcat in Klebsiella pneumoniae: 0.00033 s-1 for adenine in DNA (substrate plasmid DNA, recombinant enzyme, pH 8.0, 37°C) [Bheemanaik 2003]; 0.0011 s-1 for adenine in DNA (substrate unmethylated duplex DNA, recombinant enzyme, pH 8.0, 37°C) [Bheemanaik 2003]; 0.0056 s-1 for adenine in DNA (substrate hemimethylated duplex DNA, recombinant enzyme, pH 8.0, 37°C) [Bheemanaik 2003]; 0.00033 s-1 for DNA adenine [Bheemanaik 2006]; 0.00072 s-1 for DNA adenine [Bheemanaik 2006]; 0.0022 s-1 for DNA adenine [Bheemanaik 2006]; 0.0056 s-1 for DNA adenine [Bheemanaik 2006]
Function in Klebsiella pneumoniae: malfunction (lack of Dam methylation causes partial attenuation upon intranasal or intraperitoneal inoculation of mice) [Marinus 2009]
Variants in Klebsiella pneumoniae: site-directed mutagenesis at the dimer interface drastically affects enzyme activity in addition to the oligomeric status of the enzyme [Bheemanaik 2006]
Subunits in Klebsiella pneumoniae: dimer (2 * 45000, recombinant enzyme, SDS-PAGE) [Bheemanaik 2003]; dimer [Bheemanaik 2006]
Molecular weight in Klebsiella pneumoniae: 45000 Da (2 * 45000, recombinant enzyme, SDS-PAGE) [Bheemanaik 2003]; 90000 Da (recombinant enzyme, gel filtration) [Bheemanaik 2003]
pH optimum in Klebsiella pneumoniae: 8 (assay at) [Bheemanaik 2003]
Temperature optimum in Klebsiella pneumoniae: 37 °C (assay at) [Bheemanaik 2003]
Storage in Klebsiella pneumoniae: -20°C, purified recombinant enzyme, 10 mM Tris-HCl, pH 7.4, 0.1 mM EDTA, 100 mM KCl, 7 mM 2-mercaptoethanol, and 10% glycerol, stable for at least 3 months [Bheemanaik 2003]
Cloning in Klebsiella pneumoniae: expression in Escherichia coli strain DH10B [Bheemanaik 2003]
Purification in Klebsiella pneumoniae: recombinant enzyme from Escherichia coli strain DH10B to homogeneity by ultracentrifugation, treatment by 1% v/v polyethyleneimine with 250 mM KCl, ammonium sulfate fractionation, several steps of dialysis, phosphocellulose resin chromatography, and affinity chromatography [Bheemanaik 2003]
Application in Klebsiella pneumoniae: medicine (potential targets for both vaccines and antimicrobials) [Bheemanaik 2006]
Names used in Klebsiella pneumoniae: KpnI DNA methyltransferase [Bheemanaik 2003]; KpnI DNA-(N6-adenine)-methyltransferase [Bheemanaik 2003]; KpnI MTase [Bheemanaik 2003]; Dam [Bheemanaik 2006]; DNA adenine MTase [Bheemanaik 2006]; M.KpnI [Bheemanaik 2006]; N6-adenine MTase [Bheemanaik 2006]; Dam methylase [Marinus 2009]; DNA adenine methyltransferase [Marinus 2009]

Protein in Cereibacter sphaeroides: rsrIM (P14751) [Thomas 2003, Bheemanaik 2006]; studied in [Thomas 2006]
Natural substrates and products in Cereibacter sphaeroides: S-adenosyl-L-methionine + DNA adenine -> S-adenosyl-L-homocysteine + DNA 6-methylaminopurine [Thomas 2003]
Substrates and products in Cereibacter sphaeroides: S-adenosyl-L-methionine + DNA adenine -> S-adenosyl-L-homocysteine + DNA 6-methylaminopurine (substrate and product binding site structures) [Thomas 2003]; S-adenosyl-L-methionine + DNA adenine -> S-adenosyl-L-homocysteine + DNA 6-methyladenine [Bheemanaik 2006, Thomas 2006]
Inhibitors (-) in Cereibacter sphaeroides: sinefungin (binding structure) [Thomas 2003]
KM in Cereibacter sphaeroides: 0.00000000000001 mM for DNA adenine (His-tagged wild-type) [Thomas 2006]; 0.00000000000002 mM for DNA adenine (mutant S124D) [Thomas 2006]; 0.00086 mM for S-adenosyl-L-methionine (mutant S124D) [Thomas 2006]; 0.0027 mM for S-adenosyl-L-methionine (His-tagged wild-type) [Thomas 2006]
kcat in Cereibacter sphaeroides: 0.019 s-1 for DNA adenine [Bheemanaik 2006]; 0.000167 s-1 for DNA adenine (mutant S124D) [Thomas 2006]; 0.0035 s-1 for DNA adenine (His-tagged wild-type) [Thomas 2006]
Variants in Cereibacter sphaeroides: L72P (site-directed mutagenesis, altered secondary structure, the active site is pushed away from the ligand binding site, especially by altered position of Trp84) [Thomas 2003]; S124D (reduced solubility of the protein relative to that of the wild-type enzyme, fails to crystallize under the same conditions used to crystallize wild-type enzyme, is active and shows a non-linear dependence of activity on enzyme concentration similar as wild-type) [Thomas 2006]
Subunits in Cereibacter sphaeroides: dimer (dimerizes at high protein concentrations) [Bheemanaik 2006]; dimer (gel filtration) [Thomas 2006]
Molecular weight in Cereibacter sphaeroides: 30000 Da (gel filtration, mutant S124D) [Thomas 2006]; 74400 Da (gel filtration) [Thomas 2006]
Storage in Cereibacter sphaeroides: -80°C [Thomas 2006]
Crystal structure in Cereibacter sphaeroides: enzyme complexed with substrate S-adenosyl-L-methionine, product S-adenosyl-L-homocysteine, or inhibitor sinefungin, and L72P mutant apo-enzyme, 2.0 mg/ml protein in crystallization buffer containing 100 mM HEPES, pH 7.4, 1.5 M LiSO4, and 1-20 mM of the ligand compounds, X-ray diffraction structure determination and analysis at 2.3 A resolution [Thomas 2003]
Cloning in Cereibacter sphaeroides: expression of the apo-enzyme mutant L72P as His-tagged enzyme [Thomas 2003]; mutant expressed in Escherichia coli BL21(DE3) [Thomas 2006]
Purification in Cereibacter sphaeroides: mutant purified by nickel-ion metal-affinity chromatography, more than 95% pure [Thomas 2006]
Application in Cereibacter sphaeroides: medicine (potential targets for both vaccines and antimicrobials) [Bheemanaik 2006]; analysis (the dimer stabilizes and enhances site-specific DNA-binding by the MTase, because the DNA-binding site may require an interfacial structure formed by both monomers, role of Type II MTases as defense systems against phage) [Thomas 2006]
Names used in Cereibacter sphaeroides: M-RsrI [Thomas 2003]; N6_N4_MTase [Thomas 2003]; RsrI N6-adenine DNA methyltransferase [Thomas 2003, Thomas 2006]; Dam [Bheemanaik 2006]; DNA adenine MTase [Bheemanaik 2006]; M.RsrI [Bheemanaik 2006, Thomas 2006]; N6-adenine MTase [Bheemanaik 2006]

Protein in Geobacillus stearothermophilus: bseCIM (P43423) [Kapetaniou 2007]; bstZ1IIM (Q32WE7) [Mruk 2007]; studied in [Chernukhin 2009]
Natural substrates and products in Geobacillus stearothermophilus: S-adenosyl-L-methionine + DNA adenine -> S-adenosyl-L-homocysteine + DNA 6-methyladenine (the enzyme modifies adenine in the nickase recognition site 5'-GAGTC-3' and is specific for 5'-GASTC-3' substrates) [Chernukhin 2009]; S-adenosyl-L-methionine + T7 DNA adenine -> S-adenosyl-L-homocysteine + T7 DNA 6-methyladenine [Chernukhin 2009]
Inhibitors (-) in Geobacillus stearothermophilus: K+ (enzyme activity decreases 100fold in the presence of 100 mM K+) [Chernukhin 2009]; Mg2+ (enzyme activity decreases in the presence of Mg2+ concentrations above 2.5 mM) [Chernukhin 2009]; Na+ (enzyme activity decreases 100fold in the presence of 100 mM Na+) [Chernukhin 2009]
KM in Geobacillus stearothermophilus: 0.0000098 mM for T7 DNA adenine (in 33 mM Tris-acetate, pH 7.9, 10 mM magnesium acetate, 66 mM potassium acetate, 1 mM dithiothreitol, at 55°C) [Chernukhin 2009]; 0.0058 mM for S-adenosyl-L-methionine (in 33 mM Tris-acetate, pH 7.9, 10 mM magnesium acetate, 66 mM potassium acetate, 1 mM dithiothreitol, at 55°C) [Chernukhin 2009]
kcat in Geobacillus stearothermophilus: 0.037 s-1 for T7 DNA adenine (in 33 mM Tris-acetate, pH 7.9, 10 mM magnesium acetate, 66 mM potassium acetate, 1 mM dithiothreitol, at 55°C) [Chernukhin 2009]
Source tissue in Geobacillus stearothermophilus: cell culture (growth temperature for strain 14P is 55°C) [Mruk 2007]
Molecular weight in Geobacillus stearothermophilus: 31000 Da (SDS-PAGE) [Chernukhin 2009]
pH optimum in Geobacillus stearothermophilus: 7.5 [Chernukhin 2009]
Temperature optimum in Geobacillus stearothermophilus: 55 °C [Chernukhin 2009]
Crystal structure in Geobacillus stearothermophilus: in complex with its cognate DNA, by the hanging-drop vapour-diffusion method, to a resolution of 2.5 A, crystals belong to the hexagonal space group P6 [Kapetaniou 2007]
Cloning in Geobacillus stearothermophilus: into a pQE60 vector containing a C-terminal 6 x His tag and transformed into Escherichia coli M15 cells [Kapetaniou 2007]; genomic library construction, DNA and amino acid sequence determination and computational analysis, genetic organization, expression in Escherichia coli [Mruk 2007]; expressed in Escherichia coli RRI cells [Chernukhin 2009]
Purification in Geobacillus stearothermophilus: by Ni-NTA affinity chromatography and gel filtration [Kapetaniou 2007]; ammonium sulfate precipitation, phosphocellulose column chromatography, hydroxyapatite column chromatography, and Sephacryl S-200 gel filtration [Chernukhin 2009]
Names used in Geobacillus stearothermophilus: DNA methyltransferase [Kapetaniou 2007, Chernukhin 2009]; M.BseCI [Kapetaniou 2007]; M.BstZ1II [Mruk 2007]; the enzyme belongs to the m6N-adenine beta-class MTases [Mruk 2007]; MTase [Mruk 2007]; specific methyltransferase [Mruk 2007]; M2.BstSEI [Chernukhin 2009]

Protein in Aeromonas hydrophila: studied in [Erova 2006a, Erova 2006b, Marinus 2009]; gene ahdI [Bogdanova 2008]; isolate SSU [Erova 2012]
Natural substrates and products in Aeromonas hydrophila: the enzyme is part of the type II restriction-modification system AhdI, overview [Bogdanova 2008]; S-adenosyl-L-methionine + DNA adenine -> S-adenosyl-L-homocysteine + DNA 6-methyladenine (the DNA target sequence is GATC, the natural substrate for the enzyme is hemimethylated DNA, where one strand is methylated and the other is not) [Marinus 2009]; S-adenosyl-L-methionine + DNA adenine -> S-adenosyl-L-homocysteine + DNA 6-methyladenine [Erova 2012]
Substrates and products in Aeromonas hydrophila: S-adenosyl-L-methionine + DNA adenine -> S-adenosyl-L-homocysteine + DNA 6-methyladenine [Erova 2006a, Erova 2006b]
Function in Aeromonas hydrophila: physiological function (DNA adenine methylation is involved in Aeromonas hydrophila pathogenesis) [Marinus 2009]; physiological function (DNA adenine methyltransferase controls the expression of the cytotoxic enterotoxin (act) gene of Aeromonas hydrophila via tRNA modifying enzyme-glucose-inhibited division protein. Overproduction of DNA adenine methyltransferase leads to a concomitant increase in Act-associated biological activities of a diarrheal isolate SSU of Aeromonas hydrophila) [Erova 2012]
Variants in Aeromonas hydrophila: strain SSU dam chromosomal deletion mutant, is not viable [Erova 2006a]; D71A (phenotype of native Dam) [Erova 2006b]; E76A (phenotype of native Dam) [Erova 2006b]; mutated dam gene, in which either the aspartic acid or the tyrosine residue was changed to alanine, do not possess MTase activity in the DPPY motif, resistant to DpnI digestion and sensitive to DpnII restriction endonuclease cutting, overproduction in Aeromonas hydrophila results in bacterial motility, hemolytic and cytotoxic activities associated with the cytotoxic enterotoxin, and protease activity similar to that of the wild-type [Erova 2006b]
Subunits in Aeromonas hydrophila: 1 * 34000, SDS-PAGE, 1 * 32662, sequence analysis [Erova 2006a]
Molecular weight in Aeromonas hydrophila: 32662 Da (1 * 34000, SDS-PAGE, 1 * 32662, sequence analysis) [Erova 2006a]; 34000 Da (1 * 34000, SDS-PAGE, 1 * 32662, sequence analysis) [Erova 2006a]
Cloning in Aeromonas hydrophila: in a T7 promoter-based vector system using Escherichia coli ER2566 as a host strain, which can alter the virulence potential [Erova 2006a]; native or mutated dam gene overexpressed from the pBAD/damAhSSU pBAD/damD/A, or pBAD/damY/A plasmid under the control of an araBAD promoter, transformed to Escherichia coli GM33 [Erova 2006b]; gene ahdI, genetic organization and regulation, modelling transcription activity of the PahdICR operon from the PahdIMS promoter, expression in Escherichia coli [Bogdanova 2008]
Purification in Aeromonas hydrophila: by nickel affinity chromatography [Erova 2006a]
Application in Aeromonas hydrophila: medicine (essential for the viability of the bacterium, overproduction of Dam in Aeromonas hydrophila SSU reduces the virulence of the pathogen, decreases the motility and T3SS-associated cytotoxicity, but increases both the cytotoxicity and hemolysis associated with Act, mice infected with the Dam-overproducing strain do not die over a tested period of 3 weeks, indicating bacterial attenuation as a result of Dam overproduction) [Erova 2006a]; medicine (methyltransferase activity associated with Dam is essential for attenuation of Aeromonas hydrophila virulence, immunization of mice with a native-Dam-overproducing strain at the same 50% lethal dose does not result in any lethality and provides protection to animals after subsequent challenge with a lethal dose of the control strain) [Erova 2006b]
Names used in Aeromonas hydrophila: Dam [Erova 2006a, Erova 2006b, Erova 2012]; DNA adenine methyltransferase [Erova 2006a, Erova 2006b, Marinus 2009, Erova 2012]; AhdI methyltransferase [Bogdanova 2008]; MTase [Bogdanova 2008]; Dam methylase [Marinus 2009]

Protein in Moraxella bovis: mboIIM (P23192) [Bheemanaik 2006]; strain ATCC 10900 [Furmanek-Blaszk 2009]
Natural substrates and products in Moraxella bovis: no detectable activity on the single-stranded form of the phage PhiX174 DNA is observed with M1.MboII, double-stranded DNA is less efficiently methylated than pUC18 DNA [Furmanek-Blaszk 2009]; S-adenosyl-L-methionine + DNA adenine -> S-adenosyl-L-homocysteine + DNA 6-methyladenine (M1.MboII modifies the last adenine in the recognition sequence 5'-GAAGA-3' to N6-methyladenine) [Furmanek-Blaszk 2009]
Substrates and products in Moraxella bovis: S-adenosyl-L-methionine + DNA adenine -> S-adenosyl-L-homocysteine + DNA 6-methyladenine [Bheemanaik 2006]
Inhibitors (-) in Moraxella bovis: Mg2+ (Mg2+ inhibits methylation activity) [Furmanek-Blaszk 2009]
KM in Moraxella bovis: 0.00009 mM for DNA adenine [Bheemanaik 2006]; 0.00015 mM for DNA adenine [Bheemanaik 2006]; 0.00195 mM for DNA adenine [Bheemanaik 2006]
kcat in Moraxella bovis: 0.00033 s-1 for DNA adenine [Bheemanaik 2006]; 0.00072 s-1 for DNA adenine [Bheemanaik 2006]; 0.0022 s-1 for DNA adenine [Bheemanaik 2006]; 0.0056 s-1 for DNA adenine [Bheemanaik 2006]
Subunits in Moraxella bovis: dimer [Bheemanaik 2006]
Cloning in Moraxella bovis: expressed in Escherichia coli ER2566 cells [Furmanek-Blaszk 2009]
Purification in Moraxella bovis: partial purification using phosphocellulose column chromatography, hydroxylapatite column chromatography, CM-Sephadex gel filtration, and heparin agarose column chromatography [Furmanek-Blaszk 2009]
Application in Moraxella bovis: medicine (potential targets for both vaccines and antimicrobials) [Bheemanaik 2006]
Names used in Moraxella bovis: Dam [Bheemanaik 2006]; DNA adenine MTase [Bheemanaik 2006]; M.MboIIA [Bheemanaik 2006]; N6-adenine MTase [Bheemanaik 2006]; adenine N6-methyltransferase [Furmanek-Blaszk 2009]; M1.MboII (a type IIS methyltransferase) [Furmanek-Blaszk 2009]

Protein in Tetrahymena thermophila: studied in [Hattman 2005, Beh 2019, Wang 2019]
Natural substrates and products in Tetrahymena thermophila: S-adenosyl-L-methionine + DNA adenine -> S-adenosyl-L-homocysteine + DNA 6-methyladenine (the enzyme consists of two MT-A70 proteins and two homeobox-like DNA-binding proteins and specifically methylates ApT dinucleotides in double stranded DNA. The enzyme activity is 3-3.5fold higher on hemimethylated substrates, relative to unmethylated double stranded DNA) [Beh 2019]; S-adenosyl-L-methionine + DNA adenine -> S-adenosyl-L-homocysteine + DNA 6-methyladenine [Wang 2019]
Substrates and products in Tetrahymena thermophila: S-adenosyl-L-methionine + DNA adenine -> S-adenosyl-L-homocysteine + DNA 6-methyladenine [Hattman 2005]
Function in Tetrahymena thermophila: malfunction (enzyme gene disruption mutants fail to complete the sexual cycle when induced to mate and display complete lethality) [Beh 2019]; malfunction (enzyme loss-of-function leads to severe defects in growth and development) [Wang 2019]; physiological function (the enzyme is required for the bulk of 6-methyladenine and all symmetric methylation at the ApT dinucleotides) [Wang 2019]
Localisation in Tetrahymena thermophila: macronucleus [Beh 2019]; nucleus [Wang 2019]
Purification in Tetrahymena thermophila: partially purified [Hattman 2005]; HiTrap Q column chromatography, HiTrap heparin column chromatography and Superdex 200 gel filtration [Beh 2019]
Application in Tetrahymena thermophila: high degree of homology to the prokaryote enzymes [Hattman 2005]
Names used in Tetrahymena thermophila: DNA-[adenine] methyltransferase [Hattman 2005]; DNA-[adenine] MTase [Hattman 2005]; M. TthP [Hattman 2005]; DNA 6mA methyltransferase [Beh 2019, Wang 2019]; MTA1 (catalytic subunit) [Beh 2019]; MTA1c [Beh 2019]; adenine methyltransferase 1 [Wang 2019]; AMT1 [Wang 2019]; DANN 6mA MTase [Wang 2019]

Protein in Triticum aestivum: studied in [Fedoreyeva 2002]
Natural substrates and products in Triticum aestivum: S-adenosyl-L-methionine + DNA adenine -> S-adenosyl-L-homocysteine + DNA 6-methylaminopurine (the enzyme is responsible for mitochondrial DNA modification that might be involved in the regulation of replication of mitochondria in plants) [Fedoreyeva 2002]
Substrates and products in Triticum aestivum: S-adenosyl-L-methionine + DNA adenine -> S-adenosyl-L-homocysteine + DNA 6-methylaminopurine (GGGTGATCAGGG) [Fedoreyeva 2002]; S-adenosyl-L-methionine + DNA adenine -> S-adenosyl-L-homocysteine + DNA 6-methylaminopurine (CCCTGATCACCC) [Fedoreyeva 2002]; S-adenosyl-L-methionine + DNA adenine -> S-adenosyl-L-homocysteine + DNA 6-methylaminopurine (the enzyme de novo methylates the first adenine residue in the TGATCA sequence in the single-stranded or double-stranded DNA substrate, but it prefers single-stranded structures) [Fedoreyeva 2002]; S-adenosyl-L-methionine + DNA adenine -> S-adenosyl-L-homocysteine + DNA 6-methylaminopurine (GCGTGATCACGC) [Fedoreyeva 2002]; S-adenosyl-L-methionine + DNA adenine -> S-adenosyl-L-homocysteine + DNA 6-methylaminopurine (GGGTGATCAGGG+CCCTGATCACCC, annealed) [Fedoreyeva 2002]; S-adenosyl-L-methionine + DNA adenine -> S-adenosyl-L-homocysteine + DNA 6-methylaminopurine (lambda phage DNA) [Fedoreyeva 2002]
Metals and ions in Triticum aestivum: Ca2+ (2-3 mM required) [Fedoreyeva 2002]; Mg2+ (2-3 mM required) [Fedoreyeva 2002]
Inhibitors (-) in Triticum aestivum: EDTA [Fedoreyeva 2002]
Localisation in Triticum aestivum: vacuole [Fedoreyeva 2002]
Source tissue in Triticum aestivum: coleoptile [Fedoreyeva 2002]; seedling [Fedoreyeva 2002]
Subunits in Triticum aestivum: x * 39000, SDS-PAGE [Fedoreyeva 2002]
Molecular weight in Triticum aestivum: 39000 Da (x * 39000, SDS-PAGE) [Fedoreyeva 2002]
pH optimum in Triticum aestivum: 7.5-8 [Fedoreyeva 2002]
pH range in Triticum aestivum: 2.8-9 (pH 2.8: about 65% of maximal activity, pH 9.0: about 45% of maximal activity) [Fedoreyeva 2002]
Names used in Triticum aestivum: Wadmtase [Fedoreyeva 2002]

References:
[Fedoreyeva 2002] Fedoreyeva, L.I.; Vanyushin, B.F. N6-Adenine DNA-methyltransferase in wheat seedlings (2002), FEBS Lett., 514, 305-308.
[Simala-Grant 2004] Simala-Grant, J.L.; Lam, E.; Keelan, M.; Taylor, D.E. Characterization of the DNA adenine 5'-GATC-3' methylase HpyIIIM from Helicobacter pylori (2004), Curr. Microbiol., 49, 47-54.
[Thomas 2003] Thomas, C.B.; Scavetta, R.D.; Gumport, R.I.; Churchill, M.E. Structures of liganded and unliganded RsrI N6-adenine DNA methyltransferase: a distinct orientation for active cofactor binding (2003), J. Biol. Chem., 278, 26094-26101.
[Bheemanaik 2003] Bheemanaik, S.; Chandrashekaran, S.; Nagaraja, V.; Rao, D.N. Kinetic and catalytic properties of dimeric KpnI DNA methyltransferase (2003), J. Biol. Chem., 278, 7863-7874.
[Kapetaniou 2007] Kapetaniou, E.G.; Kotsifaki, D.; Providaki, M.; Rina, M.; Bouriotis, V.; Kokkinidis, M. Purification, crystallization and preliminary X-ray analysis of the BseCI DNA methyltransferase from Bacillus stearothermophilus in complex with its cognate DNA (2007), Acta Crystallogr. Sect. F, 63, 12-14.
[Bheemanaik 2006] Bheemanaik, S.; Reddy, Y.V.; Rao, D.N. Structure, function and mechanism of exocyclic DNA methyltransferases (2006), Biochem. J., 399, 177-190.
[Hattman 2005] Hattman, S. DNA-[adenine] methylation in lower eukaryotes (2005), Biochemistry (Moscow), 70, 550-558.
[Erova 2006a] Erova, T.E.; Pillai, L.; Fadl, A.A.; Sha, J.; Wang, S.; Galindo, C.L.; Chopra, A.K. DNA adenine methyltransferase influences the virulence of Aeromonas hydrophila (2006), Infect. Immun., 74, 410-424.
[Erova 2006b] Erova, T.E.; Fadl, A.A.; Sha, J.; Khajanchi, B.K.; Pillai, L.L.; Kozlova, E.V.; Chopra, A.K. Mutations within the catalytic motif of DNA adenine methyltransferase (Dam) of Aeromonas hydrophila cause the virulence of the Dam-overproducing strain to revert to that of the wild-type phenotype (2006), Infect. Immun., 74, 5763-5772.
[Thomas 2006] Thomas, C.B.; Gumport, R.I. Dimerization of the bacterial RsrI N6-adenine DNA methyltransferase (2006), Nucleic Acids Res., 34, 806-815.
[Mruk 2007] Mruk, I.; Kaczorowski, T. A rapid and efficient method for cloning genes of type II restriction-modification systems by use of a killer plasmid (2007), Appl. Environ. Microbiol., 73, 4286-4293.
[Bogdanova 2008] Bogdanova, E.; Djordjevic, M.; Papapanagiotou, I.; Heyduk, T.; Kneale, G.; Severinov, K. Transcription regulation of the type II restriction-modification system AhdI (2008), Nucleic Acids Res., 36, 1429-1442.
[Humbert 2008] Humbert, O.; Salama, N.R. The Helicobacter pylori HpyAXII restriction-modification system limits exogenous DNA uptake by targeting GTAC sites but shows asymmetric conservation of the DNA methyltransferase and restriction endonuclease components (2008), Nucleic Acids Res., 36, 6893-6906.
[Marinus 2009] Marinus, M.G.; Casadesus, J. Roles of DNA adenine methylation in host-pathogen interactions: mismatch repair, transcriptional regulation, and more (2009), FEMS Microbiol. Rev., 33, 488-503.
[Furmanek-Blaszk 2009] Furmanek-Blaszk, B.; Boratynski, R.; Zolcinska, N.; Sektas, M. M1.Mboll and M2.Mboll type IIS methyltransferases: different specificities, the same target (2009), Microbiology, 155, 1111-1121.
[Chernukhin 2009] Chernukhin, V.; Seggewiss, J.; Kashirina, Y.; Gonchar, D.; Degtyarev, S. Purification and properties of recombinant DNA methyltransferase M2.BstSE of the BstSEI nickase-modification system (2009), Mol. Biol., 43, 8-15.
[Kumar 2010] Kumar, R.; Mukhopadhyay, A.K.; Rao, D.N. Characterization of an N6 adenine methyltransferase from Helicobacter pylori strain 26695 which methylates adjacent adenines on the same strand (2010), FEBS J., 277, 1666-1683.
[Erova 2012] Erova, T.E.; Kosykh, V.G.; Sha, J.; Chopra, A.K. DNA adenine methyltransferase (Dam) controls the expression of the cytotoxic enterotoxin (act) gene of Aeromonas hydrophila via tRNA modifying enzyme-glucose-inhibited division protein (GidA) (2012), Gene, 498, 280-287.
[Banerjee 2011] Banerjee, A.; Rao, D.N. Functional analysis of an acid adaptive DNA adenine methyltransferase from Helicobacter pylori 26695 (2011), PLoS ONE, 6, e16810.
[Beh 2019] Beh, L.Y.; Debelouchina, G.T.; Clay, D.M.; Thompson, R.E.; Lindblad, K.A.; Hutton, E.R.; Bracht, J.R.; Sebra, R.P.; Muir, T.W.; Landweber, L.F. Identification of a DNA N6-adenine methyltransferase complex and its impact on chromatin organization (2019), Cell, 177, 1781-1796 .
[Wang 2019] Wang, Y.; Sheng, Y.; Liu, Y.; Zhang, W.; Cheng, T.; Duan, L.; Pan, B.; Qiao, Y.; Liu, Y.; Gao, S. A distinct class of eukaryotic MT-A70 methyltransferases maintain symmetric DNA N6-adenine methylation at the ApT dinucleotides as an epigenetic mark associated with transcription (2019), Nucleic Acids Res., 47, 11771-11789 .
[Ma 2016] Ma, B.; Ma, J.; Liu, D.; Guo, L.; Chen, H.; Ding, J.; Liu, W.; Zhang, H. Biochemical and structural characterization of a DNA N6-adenine methyltransferase from Helicobacter pylori (2016), Oncotarget, 7, 40965-40977 .